3-deoxy-D-manno-octulosonate biosynthesis in Escherichia coli O127:H6 (strain E2348/69 / EPEC)

Class: Carbohydrate biosynthesis

Sub-pathway: 3-deoxy-D-manno-octulosonate from D-ribulose 5-phosphate
Step 2 of 3: 2-dehydro-3-deoxyphosphooctonate aldolase, gene kdsA (E2348C_1338), UniProt B7UQA3, EC 2.5.1.55
  D-arabinose 5-phosphate + phosphoenolpyruvate + H2O = 3-deoxy-alpha-D-manno-2-octulosonate-8-phosphate + phosphate [RHEA:14053]
  Location: Cytoplasm
  Evidence for the pathway: by sequence model
